Organism: Homo sapiens
Category: Metabolite Pathway / Metabolic

## Summary
Ferrous cysteine glycinate is a drug that is not metabolized by the human body as determined by current research and biotransformer analysis. Ferrous cysteine glycinate passes through the liver and is then excreted from the body mainly through the kidney.

## Proteins
Solute carrier organic anion transporter family member 1B1 (SLCO1B1, Q9Y6L6)

## Compounds and other labels in the diagram
Liver

## References
PMID 29126136, PMID 10358072, PMID 10601278, PMID 10644574

Pathway: Ferrous cysteine glycinate Drug Metabolism (SMP0130528, PW132196)